Organism: Pseudomonas aeruginosa PAO1
Location: Cytoplasmic Membrane
General function: sulfate transport
Specific function: secondary active sulfate transmembrane transporter activity, sulfate transmembrane transporter activity

Gene Ontology:
Component: integral component of membrane
Function: secondary active sulfate transmembrane transporter activity; sulfate transmembrane transporter activity
Process: sulfate transport

Protein: probable sulfate transporter (PA2563)